Organism: Homo sapiens

Ligands in cell-cell communication lists:
1. CALR (Calreticulin): listed by CellTalkDB, EMBRACE (via LIANA), ICELLNET v2, LIANA consensus, LRdb, NicheNet v1, NicheNet v2, OmniPath ligrecextra, Ramilowski 2015, connectomeDB2020, iTALK; Cell adhesion; secreted ligand; literature supported; predicted; PMID 8006073, 11327697, 1911778
2. LAMC2 (Laminin subunit gamma-2): listed by CellTalkDB, ConnectomeDB2025, EMBRACE (via LIANA), LRdb, NicheNet v1, NicheNet v2, OmniPath ligrecextra, Ramilowski 2015, Raredon 2019, connectomeDB2020, iTALK; secreted ligand; literature supported; stimulation; Laminins; PMID 10842354, 16413178, 9624186
3. RELN (Reelin): listed by CellTalkDB, ConnectomeDB2025, EMBRACE (via LIANA), HPMR (via LIANA), LRdb, NicheNet v1, NicheNet v2, OmniPath ligrecextra, Ramilowski 2015, connectomeDB2020, iTALK; secreted ligand; inferred from the human pair; literature supported; stimulation; PMID 26198319, 32196115, 10939329
4. TIMP2 (Metalloproteinase inhibitor 2): listed by CellTalkDB, Cellinker (via LIANA), ConnectomeDB2025, EMBRACE (via LIANA), LIANA consensus, LRdb, NicheNet v2, OmniPath ligrecextra, Ramilowski 2015, connectomeDB2020, iTALK; secreted ligand; literature supported; PMID 12887919, 16326706
5. ADAM9 (Disintegrin and metalloproteinase domain-containing protein 9): listed by CellTalkDB, ConnectomeDB2025, EMBRACE (via LIANA), LIANA consensus, LRdb, NicheNet v1, OmniPath ligrecextra, Ramilowski 2015, connectomeDB2020, iTALK; plasma membrane ligand; literature supported; predicted; PMID 15361064
6. LAMB1 (Laminin subunit beta-1): listed by CellTalkDB, ConnectomeDB2025, EMBRACE (via LIANA), HPMR (via LIANA), LRdb, NicheNet v1, NicheNet v2, OmniPath ligrecextra, Ramilowski 2015, iTALK; putative; predicted; stimulation; PMID 32196115, 9624186, 15677332, 10842354
7. THBS1 (Thrombospondin-1): listed by CellTalkDB, ConnectomeDB2025, EMBRACE (via LIANA), LRdb, NicheNet v1, NicheNet v2, OmniPath ligrecextra, Ramilowski 2015, connectomeDB2020, iTALK; secreted ligand; literature supported; predicted; stimulation; PMID 10196234
8. FN1 (Fibronectin): listed by CellTalkDB, ConnectomeDB2025, EMBRACE (via LIANA), LRdb, NicheNet v1, NicheNet v2, OmniPath ligrecextra, Ramilowski 2015, iTALK; literature supported; stimulation; PMID 9733622, 26318455
9. LAMA5 (Laminin subunit alpha-5): listed by CellTalkDB, ConnectomeDB2025, EMBRACE (via LIANA), HPMR (via LIANA), LRdb, NicheNet v2, OmniPath ligrecextra, Ramilowski 2015, iTALK; putative; stimulation; PMID 32196115, 16413178, 9624186, 15677332, 10842354
10. NID1 (Nidogen-1): listed by CellTalkDB, ConnectomeDB2025, EMBRACE (via LIANA), LIANA consensus, LRdb, NicheNet v2, OmniPath ligrecextra, Ramilowski 2015, iTALK; inferred from the human pair; putative; PMID 32196115, 1527019
11. LAMA1 (Laminin subunit alpha-1): listed by CellTalkDB, EMBRACE (via LIANA), LRdb, NicheNet v1, NicheNet v2, OmniPath ligrecextra, Ramilowski 2015, iTALK; putative; stimulation; PMID 32196115
12. LAMA4 (Laminin subunit alpha-4): listed by CellTalkDB, ConnectomeDB2025, EMBRACE (via LIANA), LRdb, NicheNet v2, OmniPath ligrecextra, Ramilowski 2015, iTALK; putative; stimulation; PMID 32196115, 12454288
13. LAMB3 (Laminin subunit beta-3): listed by CellTalkDB, ConnectomeDB2025, EMBRACE (via LIANA), LRdb, NicheNet v2, OmniPath ligrecextra, Ramilowski 2015, iTALK; putative; stimulation; PMID 32196115, 16413178, 2032285
14. LAMC1 (Laminin subunit gamma-1): listed by CellTalkDB, ConnectomeDB2025, EMBRACE (via LIANA), LRdb, NicheNet v2, OmniPath ligrecextra, Ramilowski 2015, iTALK; putative; stimulation; PMID 32196115, 9624186
15. LAMC3 (Laminin subunit gamma-3): listed by CellTalkDB, EMBRACE (via LIANA), LRdb, NicheNet v1, NicheNet v2, OmniPath ligrecextra, Ramilowski 2015, iTALK; putative; stimulation; PMID 32196115
16. LAMA2 (Laminin subunit alpha-2): listed by CellTalkDB, EMBRACE (via LIANA), LRdb, NicheNet v2, OmniPath ligrecextra, Ramilowski 2015, iTALK; putative; stimulation; PMID 32196115
17. PLAU (Urokinase-type plasminogen activator): listed by CellTalkDB, EMBRACE (via LIANA), LIANA consensus, LRdb, OmniPath ligrecextra, Ramilowski 2015, iTALK; putative; PMID 32196115
18. VTN (Vitronectin): listed by CellTalkDB, EMBRACE (via LIANA), LIANA consensus, LRdb, OmniPath ligrecextra, Ramilowski 2015, iTALK; putative; stimulation; PMID 32196115
19. DUSP18 (Dual specificity protein phosphatase 18): listed by HPMR (via LIANA), LRdb, NicheNet v1, NicheNet v2, OmniPath ligrecextra, iTALK; stimulation; PMID 15677332, 10842354
20. COL18A1 (Collagen alpha-1(XVIII) chain): listed by CellTalkDB, LIANA consensus, LRdb, NicheNet v1, OmniPath ligrecextra; predicted; PMID 32196115
21. LAMA3 (Laminin subunit alpha-3): listed by CellTalkDB, ConnectomeDB2025, LRdb, NicheNet v2, OmniPath ligrecextra; stimulation; PMID 32196115, 16413178, 16571677, 23236172
22. LAMB2 (Laminin subunit beta-2): listed by CellTalkDB, LRdb, NicheNet v1, NicheNet v2, OmniPath ligrecextra; predicted; stimulation; PMID 32196115
23. LGALS8 (Galectin-8): listed by CellTalkDB, ConnectomeDB2025, LIANA consensus, LRdb; PMID 10852818
24. COL4A3 (Collagen alpha-3(IV) chain): listed by CellTalkDB, LRdb, OmniPath ligrecextra; PMID 32196115
25. COL1A1 (Collagen alpha-1(I) chain): listed by NicheNet v1, NicheNet v2
26. COL2A1 (Collagen alpha-1(II) chain): listed by NicheNet v1, NicheNet v2
27. COMP (Cartilage oligomeric matrix protein): listed by NicheNet v1, NicheNet v2
28. CSPG4 (Chondroitin sulfate proteoglycan 4): listed by ConnectomeDB2025; inferred from the human pair; PMID 15181153
29. ITGB1 (Integrin beta-1): listed by NicheNet v1; predicted
30. JAM2 (Junctional adhesion molecule B): listed by NicheNet v2
31. MET (Hepatocyte growth factor receptor): listed by Cellinker (via LIANA)
32. TGFBI (Transforming growth factor-beta-induced protein ig-h3): listed by NicheNet v2
33. THBS2 (Thrombospondin-2): listed by NicheNet v2
34. THBS4 (Thrombospondin-4): listed by NicheNet v2

Receptor: ITGA3
Protein name: Integrin alpha-3